Organism: Streptomyces violaceoruber

Member: Granaticin polyketide putative beta-ketoacyl synthase 1, gene gra-orf1, UniProt P16540, EC 2.3.1.-
Member: Granaticin polyketide putative beta-ketoacyl synthase 2, gene gra-orf2, UniProt P16541, EC 2.3.1.-
Member: dTDP-3,4-didehydro-2,6-dideoxy-alpha-D-glucose 3-reductase, gene gra-orf26, UniProt Q9ZA33, EC 1.1.1.384
  dTDP-4-dehydro-2,6-dideoxy-alpha-D-glucose + NADP(+) = dTDP-3,4-didehydro-2,6-dideoxy-alpha-D-glucose + NADPH + H(+) [RHEA:44624]
  Evidence for the pathway: curator inference (PMID:9831526)
Member: dTDP-4-dehydro-6-deoxy-alpha-D-glucopyranose 2,3-dehydratase, gene gra-orf27, UniProt Q9ZA32, EC 4.2.1.159
  dTDP-4-dehydro-6-deoxy-alpha-D-glucose = dTDP-3,4-didehydro-2,6-dideoxy-alpha-D-glucose + H2O [RHEA:47972]
  Evidence for the pathway: curator inference
Member: Granaticin polyketide synthase acyl carrier protein, gene gra-orf3, UniProt P12885
  Function: Acyl carrier protein.
Member: Granaticin polyketide synthase bifunctional cyclase/dehydratase, gene gra-orf4, UniProt P16560
  Function: Is needed for correct cyclization of the oligoketide leading to isochromanequinone formation.
Member: Granaticin polyketide synthase putative ketoacyl reductase 1, gene gra-orf5, UniProt P16542, EC 1.3.1.-
Member: Granaticin polyketide synthase putative ketoacyl reductase 2, gene gra-orf6, UniProt P16543, EC 1.3.1.-

Pathway: granaticin biosynthesis (antibiotic biosynthesis) in Streptomyces violaceoruber.
